Data on one enzyme class from the literature (BRENDA) (part 13 of 28)
Reaction: An aryl dialkyl phosphate + H2O = dialkyl phosphate + an aryl alcohol

kcat (continued):
- 2 s-1 for 4-acetylphenyl (2R)-3,3-dimethylbutan-2-yl (R)-methylphosphonate (mutant enzyme H254G/H257W/L303T, in 50 mM CHES (pH 9.0), at 30°C); Homo sapiens [Tsai 2010]
- 2.05 s-1 for methyl 4-nitrophenyl propan-2-yl (S)-phosphate (pH 8.5, 30°C); Sphingobium sp. TCM1 [Bigley 2018]
- 2.1 s-1 for 4-acetylphenyl (2S)-3,3-dimethylbutan-2-yl (S)-methylphosphonate (mutant enzyme H275Y/L303T, in 50 mM CHES (pH 9.0), at 30°C); Homo sapiens [Tsai 2010]
- 2.2 s-1 for 4-acetylphenyl (2R)-3,3-dimethylbutan-2-yl (R)-methylphosphonate (mutant enzyme S308G, in 50 mM CHES (pH 9.0), at 30°C); Homo sapiens [Tsai 2010]
- 2.2 s-1 for chlorpyrifos (pH 8.0, 37°C, wild-type enzyme); Escherichia coli K-12 [Cho 2004]
- 2.2 s-1 for diethyl 4-chlorophenyl thiophosphate (recombinant wild-type enzyme bound to Zn2+, pH 9.0, 30°C); Brevundimonas diminuta [Aubert 2004]
- 2.2 s-1 for paraoxon (pH 8.0, 70°C, mutant enzyme Y97W/I261F); Saccharolobus solfataricus [Merone 2010]
- 2.2 s-1 for soman (mutant enzyme H254G/H257W/L303T, in 50 mM CHES (pH 9.0), at 30°C); Homo sapiens [Tsai 2010]
- 2.29 s-1 for paraoxon (pH 8.0, 70°C); Saccharolobus solfataricus [Ng 2010]
- 2.4 s-1 for diethyl 4-chlorophenyl thiophosphate (recombinant wild-type enzyme bound to Cd2+ and Zn2+, pH 9.0, 30°C); Brevundimonas diminuta [Aubert 2004]
- 2.5 s-1 for cyclohexyl ethyl 4-nitrophenyl (R)-phosphate (pH 8.5, 30°C); Sphingobium sp. TCM1 [Bigley 2018]
- 2.5 s-1 for dibutyl 4-acetophenyl phosphate (pH and temperature not specified in the publication); Sphingobium sp. TCM1 [Bigley 2019]
- 2.5 s-1 for diethyl 4-methoxyphenyl phosphate (pH and temperature not specified in the publication); Sphingobium sp. TCM1 [Bigley 2019]
- 2.55 s-1 for malathion (wild type enzyme, in 50 mM HEPES buffer, pH 7.5, at pH, 25°C); Flavobacterium sp. [Schofield 2010]
- 2.6 s-1 for soman (wild type enzyme, in 50 mM CHES (pH 9.0), at 30°C); Homo sapiens [Tsai 2010]
- 2.7 s-1 for paraoxon (25°C, 0.01% SDS, pH not specified in the publication); Sulfolobus islandicus [Hiblot 2012a]
- 2.71 s-1 for methyl paraoxon (25°C, pH 9.0); Saccharolobus solfataricus [Hiblot 2012b]
- 2.8 s-1 for cyclohexyl ethyl 4-nitrophenyl (S)-phosphate (pH 8.5, 30°C); Sphingobium sp. TCM1 [Bigley 2018]
- 2.9 s-1 for 4-acetylphenyl (2S)-3,3-dimethylbutan-2-yl (S)-methylphosphonate (mutant enzyme H254G/H257W/L303T, in 50 mM CHES (pH 9.0), at 30°C); Homo sapiens [Tsai 2010]
- 20 s-1 for 4-acetylphenyl 2-methylpropyl (R)-methylphosphonate (mutant enzyme H254G/H257W/L303T, in 50 mM CHES (pH 9.0), at 30°C); Homo sapiens [Tsai 2010]
- 20100 s-1 for chlorpyrifos (pH 8.0, 37°C, genetic variant 22A11); Escherichia coli K-12 [Cho 2004]
- 2060 s-1 for diethyl 4-nitrophenyl phosphate (recombinant wild-type enzyme bound to Cd2+ and Zn2+, pH 9.0, 30°C); Brevundimonas diminuta [Aubert 2004]
- 21 s-1 for 4-acetylphenyl (S)-2-methylpropyl methylphosphonate (pH 9.0, 30°C, recombinant mutant I106C/F132V/H254Q/H257F/S308L); Brevundimonas diminuta [Bigley 2015]
- 21 s-1 for diethyl 2-fluorophenyl phosphate (pH and temperature not specified in the publication); Sphingobium sp. TCM1 [Bigley 2019]
- 2100 s-1 for paraoxon; Brevundimonas diminuta [Dumas 1990]
- 2150 s-1 for paraoxon (pH 8.5, recombinant genetic variants 2.S5-MBP fusion protein); Brevundimonas diminuta [Roodveldt 2005]
- 21500 s-1 for chlorpyrifos (pH 8.0, 37°C, genetic variant B1368); Escherichia coli K-12 [Cho 2004]
- 22 s-1 for (S)-[2-[di(propan-2-yl)amino]ethyl] O,O-diethyl phosphorothioate (pH 9.0, 30°C, recombinant mutant A80V/F132V/K185R/H254Q/H257Y/I274N/S308L); Brevundimonas diminuta [Bigley 2015]
- 22 s-1 for 4-acetylphenyl 2-methylpropyl (S)-methylphosphonate (wild type enzyme, in 50 mM CHES (pH 9.0), at 30°C); Homo sapiens [Tsai 2010]
- 2230 s-1 for diethyl-paraoxon (pH 9.0, 30°C, recombinant wild-type enzyme); Brevundimonas diminuta [Bigley 2015]
- 2280 s-1 for paraoxon (pH 9.0, recombinant wild-type enzyme); Brevundimonas diminuta [Roodveldt 2005]
- 2280 s-1 for paraoxon (wild-type enzyme); Brevundimonas diminuta [Roodveldt 2005]
- 23 s-1 for (S)-[2-[di(propan-2-yl)amino]ethyl] O,O-diethyl phosphorothioate (pH 9.0, 30°C, recombinant mutant A80V/I106C/F132V/K185R/H254Q/H257Y/I274N/S308L); Brevundimonas diminuta [Bigley 2015]
- 23.01 s-1 for malathion (mutant enzyme A80V/I106V/F132D/K185R/D208G/H257W/I274N/R319S, in 50 mM HEPES buffer, pH 7.5, at pH, 25°C); Flavobacterium sp. [Schofield 2010]
- 2300 s-1 for diethyl 4-nitrophenyl phosphate (recombinant wild-type enzyme bound to Zn2+, pH 9.0, 30°C); Brevundimonas diminuta [Aubert 2004]
- 2300 s-1 for methylparathion (pH 8.0, 37°C, recombinant His6-tagged wild-type OPH); Escherichia coli [Cho 2006]
- 25 s-1 for 4-acetylphenyl (S)-2-methylpropyl methylphosphonate (pH 9.0, 30°C, recombinant wild-type enzyme); Brevundimonas diminuta [Bigley 2015]
- 25 s-1 for soman (mutant enzyme G60A, in 50 mM CHES (pH 9.0), at 30°C); Homo sapiens [Tsai 2010]
- 250 s-1 for 4-acetylphenyl propan-2-yl (R)-methylphosphonate (mutant enzyme S308G, in 50 mM CHES (pH 9.0), at 30°C); Homo sapiens [Tsai 2010]
- 2500 s-1 for diethyl 4-nitrophenyl phosphate (recombinant wild-type enzyme bound to Cd2+, pH 9.0, 30°C); Brevundimonas diminuta [Aubert 2004]
- 2610 s-1 for chlorpyrifos (pH 8.0, 37°C, genetic variant A1030); Escherichia coli K-12 [Cho 2004]
- 29 s-1 for 4-acetylphenyl (S)-2-methylpropyl methylphosphonate (pH 9.0, 30°C, recombinant mutant A80V/F132V/K185R/H254Q/H257Y/I274N/S308L); Brevundimonas diminuta [Bigley 2015]
- 290 s-1 for 4-acetylphenyl ethyl (S)-methylphosphonate (mutant enzyme S308G, in 50 mM CHES (pH 9.0), at 30°C); Homo sapiens [Tsai 2010]
- 3 s-1 for paraoxon (pH 8.0, wild-type enzyme); Homo sapiens [Aharoni 2004]
- 3-6 s-1 for (S)-[2-[di(propan-2-yl)amino]ethyl] O,O-diethyl phosphorothioate (pH 9.0, 30°C, recombinant mutant I106C/F132V/H254Q/H257Y/A270V/L272M/I274N/S308L/Y309F); Brevundimonas diminuta [Bigley 2015]
- 3-6 s-1 for 4-acetylphenyl (S)-2-methylpropyl methylphosphonate (pH 9.0, 30°C, recombinant mutant I106G/F132V/H254Q/H257F/S308L); Brevundimonas diminuta [Bigley 2015]
- 3.2 s-1 for methyl 4-[(diethoxyphosphoryl)oxy]benzoate (pH and temperature not specified in the publication); Sphingobium sp. TCM1 [Bigley 2019]
- 3.3 s-1 for demeton-S (mutant enzyme H257L, in tripart buffer (pH 8.0)); Brevundimonas diminuta [Reeves 2008]
- 3.3 s-1 for paraoxon (pH 8.3, activity buffer); Homo sapiens [Gaidukov 2005]
- 3.4 s-1 for 4-acetylphenyl (2R)-3,3-dimethylbutan-2-yl (R)-methylphosphonate (wild type enzyme, in 50 mM CHES (pH 9.0), at 30°C); Homo sapiens [Tsai 2010]
- 3.5 s-1 for demeton-S (wild type enzyme, in tripart buffer (pH 8.0)); Brevundimonas diminuta [Reeves 2008]
- 3.7 s-1 for 2-fluoro 4-nitrophenyl diethyl phosphate (pH 8.0); Homo sapiens [Khersonsky 2005]
- 3.7 s-1 for paraoxon (pH 8.0, 70°C, mutant enzyme Y97W/I98F/I261F); Saccharolobus solfataricus [Merone 2010]
- 3.7 s-1 for paraoxon (pH 8.3, activity buffer with 0.01 mM apolipoprotein apoA-I rHDL); Homo sapiens [Gaidukov 2005]
- 3.76 s-1 for paraoxon (pH 8.0, 70°C, mutant enzyme W263F); Saccharolobus solfataricus [Merone 2010]
- 3.8 s-1 for dimethyl-paraoxon (pH 8.0, 25°C, recombinant mutant H115W/R192N); Homo sapiens [Aggarwal 2016]
- 3.8 s-1 for paraoxon (mutant H115W/R192Q, pH 8.0, 25°C); Homo sapiens [Bajaj 2014]
- 3.98 s-1 for paraoxon (70°C, pH 9.0); Saccharolobus solfataricus [Hiblot 2012b]
- 300 s-1 for parathion (recombinant wild-type enzyme bound to Cd2+ and Zn2+, pH 9.0, 30°C); Brevundimonas diminuta [Aubert 2004]
- 300 s-1 for sarin (mutant enzyme H275Y/L303T, in 50 mM CHES (pH 9.0), at 30°C); Homo sapiens [Tsai 2010]
- 30900 s-1 for chlorpyrifos (pH 8.0, 37°C, genetic variant B3561); Escherichia coli K-12 [Cho 2004]
- 31 s-1 for (S)-[2-[di(propan-2-yl)amino]ethyl] O,O-diethyl phosphorothioate (pH 9.0, 30°C, recombinant mutant I106G/F132V/H254Q/H257F/S308L); Brevundimonas diminuta [Bigley 2015]
- 31 s-1 for diethyl 4-formylphenyl phosphate (pH and temperature not specified in the publication); Sphingobium sp. TCM1 [Bigley 2019]
- 31.7 s-1 for diethyl-paraoxon (recombinant enzyme mutant C258L/I261F/W263A, pH 8.5, 65°C, with 0.025% SDS); Saccharolobus solfataricus [Del Giudice 2016]
- 32 s-1 for demeton-S (mutant enzyme H254R, in tripart buffer (pH 8.0)); Brevundimonas diminuta [Reeves 2008]
- 32 s-1 for diethyl 4-nitrophenyl phosphate (pH and temperature not specified in the publication); Sphingobium sp. TCM1 [Bigley 2019]
- 33 s-1 for 4-acetylphenyl (S)-2-methylpropyl methylphosphonate (pH 9.0, 30°C, recombinant mutant A80V/I106C/F132V/K185R/H254Q/H257Y/I274N/S308L); Brevundimonas diminuta [Bigley 2015]
- 33 s-1 for diethyl-paraoxon (pH 9.0, 30°C, recombinant mutant I106C/F132V/H254Q/H257F); Brevundimonas diminuta [Bigley 2015]
- 34 s-1 for demeton-S (mutant enzyme H254R/H257F, in tripart buffer (pH 8.0)); Brevundimonas diminuta [Reeves 2008]
- 3400 s-1 for paraoxon (pH 8.0, 30°C); Brevundimonas diminuta [Park 2006]
- 342 s-1 for methyl paraoxon (recombinant wild type enzyme, in 100 mM sodium phosphate buffer (pH 7.0), at 60°C); Saccharolobus solfataricus [Park 2008]
- 35 s-1 for diethyl-paraoxon (pH 9.0, 30°C, recombinant mutant A80V/I106C/F132V/K185R/H254Q/H257Y/I274N); Brevundimonas diminuta [Bigley 2015]
- 3540 s-1 for chlorpyrifos (pH 8.0, 37°C, genetic variant B2136); Escherichia coli K-12 [Cho 2004]
- 37 s-1 for 4-acetylphenyl 2-methylpropyl (R)-methylphosphonate (mutant enzyme G60A, in 50 mM CHES (pH 9.0), at 30°C); Homo sapiens [Tsai 2010]
- 370 s-1 for 4-acetylphenyl propan-2-yl (S)-methylphosphonate (mutant enzyme H275Y/L303T, in 50 mM CHES (pH 9.0), at 30°C); Homo sapiens [Tsai 2010]
- 38 s-1 for diethyl-paraoxon (pH 9.0, 30°C, recombinant mutant I106C/F132V/H254Q/H257F/S308L); Brevundimonas diminuta [Bigley 2015]
- 39 s-1 for sarin (mutant enzyme S308G, in 50 mM CHES (pH 9.0), at 30°C); Homo sapiens [Tsai 2010]
- 390 s-1 for paraoxon (Co2+-PTE mutant H123A, at pH 8.5 and 30°C); Brevundimonas diminuta [Carletti 2009]
- 4.2 s-1 for dimethyl-paraoxon (pH 8.0, 25°C, recombinant mutant H115W/R192W); Homo sapiens [Aggarwal 2016]
- 4.2 s-1 for paraoxon (pH 8.0, wild-type enzyme); Homo sapiens [Khersonsky 2006]
- 4.3 s-1 for diethyl paraoxon (recombinant enzyme, in 20 mM Tris-HCl buffer, pH 7.4, 1 mM CaCl2, temperature not specified in the publication); Homo sapiens [Valiyaveettil 2011b]
- 4.4 s-1 for dibutyl phenyl phosphate (pH and temperature not specified in the publication); Sphingobium sp. TCM1 [Bigley 2019]
- 4.7 s-1 for paraoxon (pH 8.0, mutant enzyme H115Q/H134Q); Homo sapiens [Khersonsky 2006]
- 4.8 s-1 for 4-nitrophenyl diethyl phosphate (pH 8.0); Homo sapiens [Khersonsky 2005]
- 4.8 s-1 for paraoxon (recombinant enzyme); Homo sapiens [Hu 2009]
- 4.95 s-1 for RP-O-n-propyl methylphosphonyl-3-cyano-7-hydroxy-4-methylcoumarin (wild-type, in 50 mM Tris buffer, 1 mM CaCl2, pH 8.0, 25°C); synthetic construct [Ashani 2010]
- 40 s-1 for 4-acetylphenyl (S)-2-methylpropyl methylphosphonate (pH 9.0, 30°C, recombinant mutant I106G/F132V/H254Q/H257F); Brevundimonas diminuta [Bigley 2015]
- 40 s-1 for 4-acetylphenyl propan-2-yl (S)-methylphosphonate (wild type enzyme, in 50 mM CHES (pH 9.0), at 30°C); Homo sapiens [Tsai 2010]
- 40 s-1 for diethyl 2-fluoro-4-nitrophenyl phosphate (pH and temperature not specified in the publication); Sphingobium sp. TCM1 [Bigley 2019]
- 40 s-1 for diethyl 4-chlorophenyl phosphate (pH and temperature not specified in the publication); Sphingobium sp. TCM1 [Bigley 2019]
- 40.63 s-1 for malathion (mutant enzyme G60V/A80V/I106V/F132D/K185R/D208G/H257W/I274N/R319S, in 50 mM HEPES buffer, pH 7.5, at pH, 25°C); Flavobacterium sp. [Schofield 2010]
- 4010 s-1 for paraoxon (Co2+-PTE, at pH 8.5 and 30°C); Brevundimonas diminuta [Carletti 2009]
- 41 s-1 for diethyl-paraoxon (pH 9.0, 30°C, recombinant mutant H254Q/H257F); Brevundimonas diminuta [Bigley 2015]
- 41 s-1 for diisopropylfluorophosphate; Brevundimonas diminuta [Dumas 1990]
- 410 s-1 for 4-acetylphenyl ethyl (S)-methylphosphonate (mutant enzyme H275Y/L303T, in 50 mM CHES (pH 9.0), at 30°C); Homo sapiens [Tsai 2010]
- 44.92 s-1 for malathion (mutant enzyme G60V/A80V/I106V/F132D/K185R/D208G/H257W/I274N/F306V/R319S, in 50 mM HEPES buffer, pH 7.5, at pH, 25°C); Flavobacterium sp. [Schofield 2010]
- 446 s-1 for diethyl-paraoxon (pH 9.0, 30°C, recombinant mutant A80V/I106G/F132V/K185R/H254Q/H257Y/I274N/S308L); Brevundimonas diminuta [Bigley 2015]
- 45 s-1 for 4-acetylphenyl (R)-2-methylpropyl methylphosphonate (pH 9.0, 30°C, recombinant mutant A80V/I106C/F132V/K185R/H254Q/H257Y/I274N); Brevundimonas diminuta [Bigley 2015]
- 45.95 s-1 for demeton-S methyl (mutant enzyme G60V/A80V/I106V/F132D/K185R/D208G/H257W/I274N/R319S, in 50 mM HEPES buffer, pH 7.5, at pH, 25°C); Flavobacterium sp. [Schofield 2010]
- 450 s-1 for paraoxon (mutant enzyme H254R/H257F, in 20 mM CHES buffer (pH 9.0) at 25°C); Brevundimonas diminuta [Reeves 2008]
- 456 s-1 for diethyl-paraoxon (pH 9.0, 30°C, recombinant mutant I106G/F132V/H254Q/H257F/S308L); Brevundimonas diminuta [Bigley 2015]
- 46 s-1 for 4-acetylphenyl (R)-2-methylpropyl methylphosphonate (pH 9.0, 30°C, recombinant mutant I106C/F132V/H254Q/H257F/S308L); Brevundimonas diminuta [Bigley 2015]
- 48 s-1 for diethyl-paraoxon (pH 9.0, 30°C, recombinant mutant I106G/F132V/H254Q/H257F); Brevundimonas diminuta [Bigley 2015]
- 48.27 s-1 for demeton-S methyl (mutant enzyme A80V/I106V/F132D/K185R/D208G/H257W/I274N/S308L/R319S, in 50 mM HEPES buffer, pH 7.5, at pH, 25°C); Flavobacterium sp. [Schofield 2010]
- 5 s-1 for 1,2,2-trimethylpropyl methylphosphonofluoridate; Brevundimonas diminuta [Dumas 1990]
- 5 s-1 for 4-acetylphenyl (S)-2-methylpropyl methylphosphonate (pH 9.0, 30°C, recombinant mutant A80V/I106C/F132V/K185R/H254Q/H257Y/I274N); Brevundimonas diminuta [Bigley 2015]
- 5 s-1 for methyl 4-nitrophenyl propan-2-yl (R)-phosphate (pH 8.5, 30°C); Sphingobium sp. TCM1 [Bigley 2018]
- 5.1 s-1 for (S)-[2-[di(propan-2-yl)amino]ethyl] O,O-diethyl phosphorothioate (pH 9.0, 30°C, recombinant mutant A80V/F132V/K185R/H254Q/H257Y/I274N); Brevundimonas diminuta [Bigley 2015]
- 5.1 s-1 for 4-acetylphenyl cyclohexyl (S)-methylphosphonate (mutant enzyme H275Y/L303T, in 50 mM CHES (pH 9.0), at 30°C); Homo sapiens [Tsai 2010]
- 5.7 s-1 for diethyl paraoxon (in 20 mM Tris-HCl buffer, pH 7.4, 1 mM CaCl2, temperature not specified in the publication); Homo sapiens [Valiyaveettil 2011b]
- 5.7 s-1 for paraoxon (pH 7.4, 37°C, type A paraoxonase); Homo sapiens [Smolen 1991]
- 5.8 s-1 for paraoxon (pH 8.3, activity buffer with 0.1% tergitol); Homo sapiens [Gaidukov 2005]
- 5.9 s-1 for 4-acetylphenyl cyclohexyl (R)-methylphosphonate (mutant enzyme H275Y/L303T, in 50 mM CHES (pH 9.0), at 30°C); Homo sapiens [Tsai 2010]
- 50 s-1 for 4-acetylphenyl (R)-2-methylpropyl methylphosphonate (pH 9.0, 30°C, recombinant mutant F132V/H254Q/H257F/S308L); Brevundimonas diminuta [Bigley 2015]
- 50 s-1 for 4-acetylphenyl 2-methylpropyl (S)-methylphosphonate (mutant enzyme H254G/H257W/L303T, in 50 mM CHES (pH 9.0), at 30°C); Homo sapiens [Tsai 2010]
- 50 s-1 for demeton-S (mutant enzyme H254R/H257L, in tripart buffer (pH 8.0)); Brevundimonas diminuta [Reeves 2008]
- 50 s-1 for paraoxon (Co2+-PTE mutant H123I, at pH 8.5 and 30°C); Brevundimonas diminuta [Carletti 2009]
- 51 s-1 for (S)-[2-[di(propan-2-yl)amino]ethyl] O,O-diethyl phosphorothioate (pH 9.0, 30°C, recombinant mutant I106C/F132V/H254Q/H257Y/A270V/L272M/I274N/S308L); Brevundimonas diminuta [Bigley 2015]
- 51 s-1 for 4-acetylphenyl (S)-2-methylpropyl methylphosphonate (pH 9.0, 30°C, recombinant mutant A80V/F132V/K185R/H254Q/H257Y/I274N); Brevundimonas diminuta [Bigley 2015]
- 51 s-1 for 4-acetylphenyl 2-methylpropyl (R)-methylphosphonate (mutant enzyme H275Y/L303T, in 50 mM CHES (pH 9.0), at 30°C); Homo sapiens [Tsai 2010]
- 5100 s-1 for paraoxon (pH 10.5, 25°C, recombinant His6-tagged wild-type OPH); Brevundimonas diminuta [Votchitseva 2006b]
- 53 s-1 for 4-acetylphenyl (S)-2-methylpropyl methylphosphonate (pH 9.0, 30°C, recombinant mutant A80V/I106C/F132V/K185R/H254Q/H257Y/I274N); Brevundimonas diminuta [Bigley 2015]
- 545 s-1 for diethyl-paraoxon (pH 9.0, 30°C, recombinant mutant I106G/F132V/H254Q/H257Y/A270V/L272M/I274N/S308L); Brevundimonas diminuta [Bigley 2015]
- 5485 s-1 for 4-diethyl phosphate methyl benzoate (pH 8.0, genetic variant PON1 G2E6); Homo sapiens [Khersonsky 2005]
- 55 s-1 for 4-acetylphenyl (R)-2-methylpropyl methylphosphonate (pH 9.0, 30°C, recombinant mutant A80V/F132V/K185R/H254Q/H257Y/I274N/S308L); Brevundimonas diminuta [Bigley 2015]
- 552 s-1 for phenyl acetate (pH 8.0, recombinant genetic variant G1C4); Homo sapiens [Aharoni 2004]
- 56 s-1 for 4-acetylphenyl (S)-2-methylpropyl methylphosphonate (pH 9.0, 30°C, recombinant mutant I106C/F132V/H254Q/H257Y/A270V/L272M/I274N/S308L); Brevundimonas diminuta [Bigley 2015]
- 56 s-1 for isopropylmethylphosphonofluoridate; Brevundimonas diminuta [Dumas 1990]
- 562 s-1 for phenyl acetate (pH 8.0, recombinant genetic variant G2D6); Homo sapiens [Aharoni 2004]
- 57 s-1 for 4-acetylphenyl (R)-2-methylpropyl methylphosphonate (pH 9.0, 30°C, recombinant mutant H254Q/H257F); Brevundimonas diminuta [Bigley 2015]
- 58 s-1 for 4-acetylphenyl (R)-2-methylpropyl methylphosphonate (pH 9.0, 30°C, recombinant mutant I106G/F132V/H254Q/H257Y/A270V/L272M/I274N/S308L); Brevundimonas diminuta [Bigley 2015]
- 58 s-1 for diethyl-paraoxon (pH 9.0, 30°C, recombinant mutant A80V/I106G/F132V/K185R/H254Q/H257Y/I274N); Brevundimonas diminuta [Bigley 2015]
- 597 s-1 for paraoxon (recombinant wild type enzyme, in 100 mM sodium phosphate buffer (pH 7.0), at 60°C); Saccharolobus solfataricus [Park 2008]
- 6 s-1 for cyclohexyl methyl 4-nitrophenyl (R)-phosphate (pH 8.5, 30°C); Sphingobium sp. TCM1 [Bigley 2018]
- 6 s-1 for dimethyl-paraoxon (pH 8.0, 25°C, recombinant mutants H115W); Homo sapiens [Aggarwal 2016]
- 6 s-1 for paraoxon (mutant H115W, pH 8.0, 25°C); Homo sapiens [Bajaj 2014]
- 6.1 s-1 for (S)-[2-[di(propan-2-yl)amino]ethyl] O,O-diethyl phosphorothioate (pH 9.0, 30°C, recombinant mutant H254Q/H257F); Brevundimonas diminuta [Bigley 2015]
- 6.2 s-1 for malathion (25°C, pH 9); Sulfolobus islandicus [Hiblot 2012a]
- 6.3 s-1 for methyl 4-nitrophenyl phenyl (R)-phosphate (pH 8.5, 30°C); Sphingobium sp. TCM1 [Bigley 2018]
- 6.467 s-1 for SP-O-n-propyl methylphosphonyl-3-cyano-7-hydroxy-4-methylcoumarin (mutant H115W, in 50 mM Tris buffer, 1 mM CaCl2, pH 8.0, 25°C); synthetic construct [Ashani 2010]
- 6.5 s-1 for diethyl 4-nitrophenyl phosphate (pH 8.5, 30°C); Sphingobium sp. TCM1 [Bigley 2018]
- 6.91 s-1 for diethyl-paraoxon (recombinant enzyme mutant C258L/I261F/W263A, pH 8.5, 25°C); Saccharolobus solfataricus [Del Giudice 2016]
- 600 s-1 for parathion (recombinant wild-type enzyme bound to Cd2+, pH 9.0, 30°C); Brevundimonas diminuta [Aubert 2004]
- 640 s-1 for paraoxon (mutant enzyme H254R/H257L, in 20 mM CHES buffer (pH 9.0) at 25°C); Brevundimonas diminuta [Reeves 2008]
- 650 s-1 for demeton-S (pH 7.2, 25°C); Purpureocillium lilacinum [Liu 2004]
- 656 s-1 for 3-fluorophenyl diethyl phosphate (pH 8.0, genetic variant PON1 G2E6); Homo sapiens [Khersonsky 2005]
- 66 s-1 for diethyl-paraoxon (pH 9.0, 30°C, recombinant mutant F132V/H254Q/H257F/S308L); Brevundimonas diminuta [Bigley 2015]
- 670 s-1 for 4-acetylphenyl ethyl (S)-methylphosphonate (wild type enzyme, in 50 mM CHES (pH 9.0), at 30°C); Homo sapiens [Tsai 2010]
- 678 s-1 for pentafluorophenyl diethyl phosphate (about, pH 8.0, genetic variant PON1 G2E6); Homo sapiens [Khersonsky 2005]
- 69.44 s-1 for demeton-S methyl (mutant enzyme A80V/I106V/F132D/K185R/D208G/H257W/I274N/R319S, in 50 mM HEPES buffer, pH 7.5, at pH, 25°C); Flavobacterium sp. [Schofield 2010]
- 6900 s-1 for paraoxon (wild type enzyme, in 20 mM CHES buffer (pH 9.0) at 25°C); Brevundimonas diminuta [Reeves 2008]
- 7.3 s-1 for 4-acetylphenyl ethyl (R)-methylphosphonate (mutant enzyme H275Y/L303T, in 50 mM CHES (pH 9.0), at 30°C); Homo sapiens [Tsai 2010]
- 7.4 s-1 for 4-acetylphenyl propan-2-yl (S)-methylphosphonate (mutant enzyme G60A, in 50 mM CHES (pH 9.0), at 30°C); Homo sapiens [Tsai 2010]
- 7.4 s-1 for methyl paraoxon (25°C, pH 9, wild-type enzyme); Sulfolobus islandicus [Hiblot 2012a]
- 7.5 s-1 for dibutyl 4-nitrophenyl phosphate (pH and temperature not specified in the publication); Sphingobium sp. TCM1 [Bigley 2019]
- 7.7 s-1 for dimethyl-paraoxon (pH 8.0, 25°C, recombinant mutant H115W/R192A); Homo sapiens [Aggarwal 2016]
- 7.75 s-1 for methyl paraoxon (pH 9.0, 75°C); Sulfolobus acidocaldarius [Porzio 2007]
- 71 s-1 for diethyl 2,4,6-trifluorophenyl phosphate (pH and temperature not specified in the publication); Sphingobium sp. TCM1 [Bigley 2019]
- 71 s-1 for diethyl phenyl phosphate (pH and temperature not specified in the publication); Sphingobium sp. TCM1 [Bigley 2019]
- 71.05 s-1 for diethyl-paraoxon (recombinant enzyme mutant C258L/I261F/W263A, pH 8.5, 65°C); Saccharolobus solfataricus [Del Giudice 2016]
- 72 s-1 for 4-acetylphenyl (R)-2-methylpropyl methylphosphonate (pH 9.0, 30°C, recombinant mutant A80V/I106C/F132V/K185R/H254Q/H257Y/I274N/S308L); Brevundimonas diminuta [Bigley 2015]
- 720 s-1 for parathion (recombinant wild-type enzyme bound to Zn2+, pH 9.0, 30°C); Brevundimonas diminuta [Aubert 2004]
- 73.29 s-1 for malathion (mutant enzyme A80V/I106V/F132D/K185R/D208G/H257W/I274N/S308L/R319S, in 50 mM HEPES buffer, pH 7.5, at pH, 25°C); Flavobacterium sp. [Schofield 2010]
- 73.8 s-1 for chlorpyrifos (pH 8.0, 37°C, wild-type enzyme); Escherichia coli K-12 [Cho 2004]
- 7495 s-1 for 4-cyanophenyl diethyl phosphate (pH 8.0, genetic variant PON1 G2E6); Homo sapiens [Khersonsky 2005]
- 750 s-1 for paraoxon (mutant H254R, pH 9.0, 25°C); Brevundimonas diminuta [Grimsley 2005]
- 771 s-1 for phosmet (pH 7.2, 25°C); Purpureocillium lilacinum [Liu 2004]
- 78 s-1 for diethyl 4-fluorophenyl phosphate (pH and temperature not specified in the publication); Sphingobium sp. TCM1 [Bigley 2019]
- 780 s-1 for paraoxon (pH 8.5, recombinant wild-type enzyme-MBP fusion protein); Brevundimonas diminuta [Roodveldt 2005]
- 789 s-1 for phenyl acetate (pH 8.0, recombinant genetic variant G3C9); Homo sapiens [Aharoni 2004]
- 8.1 s-1 for 4-acetylphenyl (S)-2-methylpropyl methylphosphonate (pH 9.0, 30°C, recombinant mutant I106C/F132V/H254Q/H257F); Brevundimonas diminuta [Bigley 2015]
- 8.5 s-1 for 4-acetylphenyl (2R)-3,3-dimethylbutan-2-yl (R)-methylphosphonate (mutant enzyme G60A, in 50 mM CHES (pH 9.0), at 30°C); Homo sapiens [Tsai 2010]
- 8.52 s-1 for paraoxon (pH 8.5, 70°C, Mn2+-containing enzyme); Sulfolobus acidocaldarius [Porzio 2013]
- 8.6 s-1 for (S)-[2-[di(propan-2-yl)amino]ethyl] O,O-diethyl phosphorothioate (pH 9.0, 30°C, recombinant mutant A80V/I106C/F132V/K185R/H254Q/H257Y/I274N); Brevundimonas diminuta [Bigley 2015]
- 8.6 s-1 for diethyl-paraoxon (recombinant enzyme mutant C258L/I261F/W263A, pH 8.5, 25°C, with 0.025% SDS); Saccharolobus solfataricus [Del Giudice 2016]
- 8.7 s-1 for 4-acetylphenyl (S)-2-methylpropyl methylphosphonate (pH 9.0, 30°C, recombinant mutant H254Q/H257F); Brevundimonas diminuta [Bigley 2015]
- 8000 s-1 for paraoxon (mutant enzyme H257L, in 20 mM CHES buffer (pH 9.0) at 25°C); Brevundimonas diminuta [Reeves 2008]
- 8080 s-1 for 4-diethyl phosphate acetophenone (pH 8.0, genetic variant PON1 G2E6); Homo sapiens [Khersonsky 2005]
- 81 s-1 for diethyl 3-fluorophenyl phosphate (pH and temperature not specified in the publication); Sphingobium sp. TCM1 [Bigley 2019]
- 833 s-1 for phenyl acetate (pH 8.0, recombinant genetic variant G1A5); Homo sapiens [Aharoni 2004]
- 84 s-1 for 4-acetylphenyl (R)-2-methylpropyl methylphosphonate (pH 9.0, 30°C, recombinant wild-type enzyme); Brevundimonas diminuta [Bigley 2015]
- 840 s-1 for 3-nitrophenyl diethyl phosphate (pH 8.0, genetic variant PON1 G2E6); Homo sapiens [Khersonsky 2005]
- 848 s-1 for 4-chlorophenyl diethyl phosphate (pH 8.0, genetic variant PON1 G2E6); Homo sapiens [Khersonsky 2005]
- 85 s-1 for diethyl-paraoxon (pH 9.0, 30°C, recombinant mutant I106C/F132V/H254Q/H257Y/A270V/L272M/I274N/S308L); Brevundimonas diminuta [Bigley 2015]
- 89 s-1 for soman (mutant enzyme H275Y/L303T, in 50 mM CHES (pH 9.0), at 30°C); Homo sapiens [Tsai 2010]
- 9 s-1 for methyl bis(4-nitrophenyl) phosphate (pH 8.5, 30°C); Sphingobium sp. TCM1 [Bigley 2018]
- 9.1 s-1 for dimethyl 4-nitrophenyl phosphate (pH 8.5, 30°C); Sphingobium sp. TCM1 [Bigley 2018]
- 9.1 s-1 for soman (mutant enzyme S308G, in 50 mM CHES (pH 9.0), at 30°C); Homo sapiens [Tsai 2010]
- 9.7 s-1 for methyl parathion (25°C, pH 9); Sulfolobus islandicus [Hiblot 2012a]
- 90 s-1 for sarin (wild type enzyme, in 50 mM CHES (pH 9.0), at 30°C); Homo sapiens [Tsai 2010]
- 9160 s-1 for 2,4-dinitrophenyl diethyl phosphate (pH 8.0, genetic variant PON1 G2E6); Homo sapiens [Khersonsky 2005]
- 92 s-1 for 4-acetylphenyl propan-2-yl (S)-methylphosphonate (mutant enzyme H254G/H257W/L303T, in 50 mM CHES (pH 9.0), at 30°C); Homo sapiens [Tsai 2010]
- 93 s-1 for 4-acetylphenyl 2-methylpropyl (R)-methylphosphonate (wild type enzyme, in 50 mM CHES (pH 9.0), at 30°C); Homo sapiens [Tsai 2010]
- 93 s-1 for 4-acetylphenyl cyclohexyl (R)-methylphosphonate (mutant enzyme G60A, in 50 mM CHES (pH 9.0), at 30°C); Homo sapiens [Tsai 2010]
- 93 s-1 for diethyl 2,6-difluoro-4-nitrophenyl phosphate (pH and temperature not specified in the publication); Sphingobium sp. TCM1 [Bigley 2019]
- 93 s-1 for diethyl 4-cyanophenyl phosphate (pH and temperature not specified in the publication); Sphingobium sp. TCM1 [Bigley 2019]
- 949 s-1 for Coumaphos (pH 7.2, 25°C); Purpureocillium lilacinum [Liu 2004]
- 950 s-1 for 2,6-difluorophenyl diethyl phosphate (pH 8.0, genetic variant PON1 G2E6); Homo sapiens [Khersonsky 2005]
- 965 s-1 for phenyl acetate (pH 8.0, recombinant genetic variant G2E6); Homo sapiens [Aharoni 2004]

Enzyme: EC 3.1.8.1: aryldialkylphosphatase.

References:
[Smolen 1991] Smolen, A.; Eckerson, H.W.; Gan, K.N.; Hailat, N.; La Du, B.N. Characteristics of the genetically determined allozymic forms of human serum paraoxonase/arylesterase (1991), Drug Metab. Dispos., 19, 107-112.
[Dumas 1990] Dumas, D.P.; Durst, H.D.; Landis, W.G.; Raushel, F.M.; Wild, J.R. Inactivation of organophosphorus nerve agents by the phosphotriesterase from Pseudomonas diminuta (1990), Arch. Biochem. Biophys., 277, 155-159.
[Cho 2004] Cho, C.M.; Mulchandani, A.; Chen, W. Altering the substrate specificity of organophosphorus hydrolase for enhanced hydrolysis of chlorpyrifos (2004), Appl. Environ. Microbiol., 70, 4681-4685.
[Grimsley 2005] Grimsley, J.K.; Calamini, B.; Wild, J.R.; Mesecar, A.D. Structural and mutational studies of organophosphorus hydrolase reveal a cryptic and functional allosteric-binding site (2005), Arch. Biochem. Biophys., 442, 169-179.
[Aubert 2004] Aubert, S.D.; Li, Y.; Raushel, F.M. Mechanism for the hydrolysis of organophosphates by the bacterial phosphotriesterase (2004), Biochemistry, 43, 5707-5715.
[Gaidukov 2005] Gaidukov, L.; Tawfik, D.S. High affinity, stability, and lactonase activity of serum paraoxonase PON1 anchored on HDL with ApoA-I (2005), Biochemistry, 44, 11843-11854.
[Khersonsky 2005] Khersonsky, O.; Tawfik, D.S. Structure-reactivity studies of serum paraoxonase PON1 suggest that its native activity is lactonase (2005), Biochemistry, 44, 6371-6382.
[Liu 2004] Liu, Y.H.; Liu, Y.; Chen, Z.S.; Lian, J.; Huang, X.; Chung, Y.C. Purification and characterization of a novel organophosphorus pesticide hydrolase from Penicillium lilacinum BP303 (2004), Enzyme Microb. Technol., 34, 297-303.
[Khersonsky 2006] Khersonsky, O.; Tawfik, D.S. The histidine 115-histidine 134 dyad mediates the lactonase activity of mammalian serum paraoxonases (2006), J. Biol. Chem., 281, 7649-7656.
[Aharoni 2004] Aharoni, A.; Gaidukov, L.; Yagur, S.; Toker, L.; Silman, I.; Tawfik, D.S. Directed evolution of mammalian paraoxonases PON1 and PON3 for bacterial expression and catalytic specialization (2004), Proc. Natl. Acad. Sci. USA, 101, 482-487.
[Roodveldt 2005] Roodveldt, C.; Tawfik, D.S. Directed evolution of phosphotriesterase from Pseudomonas diminuta for heterologous expression in Escherichia coli results in stabilization of the metal-free state (2005), Protein Eng. Des. Sel., 18, 51-58.
[Cho 2006] Cho, C.M.H.; Mulchandani, A.; Chen, W. Functional analysis of organophosphorus hydrolase variants with high degradation activity towards organophosphate pesticides (2006), Protein Eng. Des. Sel., 19, 99-105.
[Park 2006] Park, C.H.; Nguyen, S.D.; Kim, M.R.; Jeong, T.S.; Sok, D.E. Differential effect of lysophospholipids on activities of human plasma paraoxonase1, either soluble or lipid-bound (2006), Lipids, 41, 371-380.
[Votchitseva 2006b] Votchitseva, Y.A.; Efremenko, E.N.; Varfolomeyev, S.D. Insertion of an unnatural amino acid into the protein structure: preparation and properties of 3-fluorotyrosine-containing organophosphate hydrolase (2006), Russ. Chem. Bull., 55, 369-374.
[Park 2008] Park, Y.J.; Yoon, S.J.; Lee, H.B. A novel thermostable arylesterase from the archaeon Sulfolobus solfataricus P1: purification, characterization, and expression (2008), J. Bacteriol., 190, 8086-8095.
[Reeves 2008] Reeves, T.E.; Wales, M.E.; Grimsley, J.K.; Li, P.; Cerasoli, D.M.; Wild, J.R. Balancing the stability and the catalytic specificities of OP hydrolases with enhanced V-agent activities (2008), Protein Eng. Des. Sel., 21, 405-412.
[Hu 2009] Hu, X.; Jiang, X.; Lenz, D.E.; Cerasoli, D.M.; Wallqvist, A. In silico analyses of substrate interactions with human serum paraoxonase 1 (2009), Proteins, 75, 486-498.
[Ashani 2010] Ashani, Y.; Gupta, R.D.; Goldsmith, M.; Silman, I.; Sussman, J.L.; Tawfik, D.S.; Leader, H. Stereo-specific synthesis of analogs of nerve agents and their utilization for selection and characterization of paraoxonase (PON1) catalytic scavengers (2010), Chem. Biol. Interact., 187, 362-369.
[Carletti 2009] Carletti, E.; Jacquamet, L.; Loiodice, M.; Rochu, D.; Masson, P.; Nachon, F. Update on biochemical properties of recombinant Pseudomonas diminuta phosphotriesterase (2009), J. Enzyme Inhib. Med. Chem., 24, 1045-1055.
[Tsai 2010] Tsai, P.C.; Bigley, A.; Li, Y.; Ghanem, E.; Cadieux, C.L.; Kasten, S.A.; Reeves, T.E.; Cerasoli, D.M.; Raushel, F.M. Stereoselective hydrolysis of organophosphate nerve agents by the bacterial phosphotriesterase (2010), Biochemistry, 49, 7978-7987.
[Schofield 2010] Schofield, D.A.; Dinovo, A.A. Generation of a mutagenized organophosphorus hydrolase for the biodegradation of the organophosphate pesticides malathion and demeton-S (2010), J. Appl. Microbiol., 109, 548-557.
[Valiyaveettil 2011b] Valiyaveettil, M.; Alamneh, Y.; Biggemann, L.; Soojhawon, I.; Farag, H.A.; Agrawal, P.; Doctor, B.P.; Nambiar, M.P. In vitro efficacy of paraoxonase 1 from multiple sources against various organophosphates (2011), Toxicol. In Vitro, 25, 905-913.
[Ng 2010] Ng, F.S.; Wright, D.M.; Seah, S.Y. Characterization of a phosphotriesterase-like lactonase from Sulfolobus solfataricus and its immobilization for disruption of quorum sensing (2010), Appl. Environ. Microbiol., 77, 1181-1186.
[Porzio 2007] Porzio, E.; Merone, L.; Mandrich, L.; Rossi, M.; Manco, G. A new phosphotriesterase from Sulfolobus acidocaldarius and its comparison with the homologue from Sulfolobus solfataricus (2007), Biochimie, 89, 625-636.
[Merone 2010] Merone, L.; Mandrich, L.; Porzio, E.; Rossi, M.; Müller, S.; Reiter, G.; Worek, F.; Manco, G. Improving the promiscuous nerve agent hydrolase activity of a thermostable archaeal lactonase (2010), Bioresour. Technol., 101, 9204-9212.
[Porzio 2013] Porzio, E.; Di, Gennaro, S.; Palma, A.; Manco, G. Mn2+ modulates the kinetic properties of an archaeal member of the PLL family (2013), Chem. Biol. Interact., 203, 251-256.
[Hiblot 2012a] Hiblot, J.; Gotthard, G.; Chabriere, E.; Elias, M. Structural and enzymatic characterization of the lactonase SisLac from Sulfolobus islandicus (2012), PLoS One, 7, e47028.
[Hiblot 2012b] Hiblot, J.; Gotthard, G.; Chabriere, E.; Elias, M. Characterisation of the organophosphate hydrolase catalytic activity of SsoPox (2012), Sci. Rep., 2, 779.
[Bajaj 2014] Bajaj, P.; Aggarwal, G.; Tripathy, R.K.; Pande, A.H. Interplay between amino acid residues at positions 192 and 115 in modulating hydrolytic activities of human paraoxonase 1 (2014), Biochimie, 105, 202-210.
[Bigley 2015] Bigley, A.N.; Mabanglo, M.F.; Harvey, S.P.; Raushel, F.M. Variants of phosphotriesterase for the enhanced detoxification of the chemical warfare agent VR (2015), Biochemistry, 54, 5502-5512 .
[Bigley 2018] Bigley, A.N.; Narindoshvili, T.; Xiang, D.F.; Raushel, F.M. Multiple reaction products from the hydrolysis of chiral and prochiral organophosphate substrates by the phosphotriesterase from Sphingobium sp. TCM1 (2018), Biochemistry, 57, 1842-1846 .
[Bigley 2019] Bigley, A.N.; Xiang, D.F.; Narindoshvili, T.; Burgert, C.W.; Hengge, A.C.; Raushel, F.M. Transition State Analysis of the Reaction Catalyzed by the Phosphotriesterase from Sphingobium sp. TCM1 (2019), Biochemistry, 58, 1246-1259 .
[Del Giudice 2016] Del Giudice, I.; Coppolecchia, R.; Merone, L.; Porzio, E.; Carusone, T.M.; Mandrich, L.; Worek, F.; Manco, G. An efficient thermostable organophosphate hydrolase and its application in pesticide decontamination (2016), Biotechnol. Bioeng., 113, 724-734 .
[Aggarwal 2016] Aggarwal, G.; Prajapati, R.; Tripathy, R.K.; Bajaj, P.; Iyengar, A.R.; Sangamwar, A.T.; Pande, A.H. Toward understanding the catalytic mechanism of human paraoxonase 1 site-specific mutagenesis at position 192 (2016), PLoS ONE, 11, e0147999 .